# WASL
Organism: Homo sapiens
Identifier: O00401
Protein name: Actin nucleation-promoting factor WASL

Regulation collected from pathway and interaction resources:
- CDC42 (Cell division control protein 42 homolog) activates WASL [ACSN, BioGRID, HINT, HPRD, IntAct, KEGG, KEGG-MEDICUS, Lit-BM-17, SIGNOR, SPIKE, Wang; PMID 10461188, 10467124, 10511705, 10559936, 10613909, 10934474, 10940259, 11248548, 11340065, 11413130, 11950587, 15003621, 15020669, 15713627, 16293614, 18719708, 8625410, 9422512, 10781580, 11331876, 15834156, 10724160, 11943145, 20936779, 10219243, 17145710]
- WIPF1 (WAS/WASL-interacting protein family member 1) activates WASL [BioGRID, HINT, HPRD, IntAct, Lit-BM-17, SIGNOR, SPIKE; PMID 12372256, 11331876, 16582881, 33961781, 35271311, 10087612, 12437929, 16055720, 23414517, 25416956, 10878810]
- ABL1 (Tyrosine-protein kinase ABL1) activates WASL [HPRD, HPRD-phos, PhosphoPoint, PhosphoSite, REACH, SIGNOR, SPIKE, iPTMnet, phosphoELM; PMID 16199863, 17389395, 18452278, 18707149, 19415658, 19664994, 19901323, 20068231, 20146487, 20841568]
- GRB2 (Growth factor receptor-bound protein 2) activates WASL [HINT, HPRD, IntAct, Lit-BM-17, SPIKE, Wang; PMID 10781580, 21706016, 33961781, 10087612, 17474147, 20936779, 25416956, 27107012, 16713569]
- PTK2 (Focal adhesion kinase 1) activates WASL [NCI-PID, REACH, RLIMS-P, Reactome, SIGNOR, Sparser, dbPTM, iPTMnet, phosphoELM; PMID 14676198, 19144319, 21857884, 31916311, 24290759, 16257963, 17389395, 18083107, 19534553]
- NCK1 (SH2/SH3 adapter protein NCK1) activates WASL [Cui2007, DOMINO, HINT, HPRD, IntAct, Lit-BM-17, SIGNOR, SPIKE, SignaLink3, Wang; PMID 17474147, 11340081, 16595635, 26496610, 26871637, 33961781, 23331499]
- TNK2 (Activated CDC42 kinase 1) acts on WASL [dbPTM; PMID 16257963, 17389395, 18083107, 19534553]
- ABL2 (Tyrosine-protein kinase ABL2) activates WASL [SPIKE, Sparser, iPTMnet; PMID 34022881, 16199863, 20841568]
- CTTN (Src substrate cortactin) activates WASL [HPRD, Lit-BM-17, SPIKE, Wang; PMID 11830518, 21079800, 18344974]
- PAK4 (Serine/threonine-protein kinase PAK 4) acts on WASL [IntAct, PhosphoSite, REACH; PMID 29100370, 21898535]
- PTPN2 (Tyrosine-protein phosphatase non-receptor type 2) inhibits WASL [DEPOD, SIGNOR, SPIKE; PMID 16293614, 17145710]
- FNBP1L (Formin-binding protein 1-like) activates WASL [HPRD, Wang; PMID 15260990]
- IQGAP1 (Ras GTPase-activating-like protein IQGAP1) activates WASL [REACH, Wang; PMID 28377051]
- NEB (Nebulin) activates WASL [SIGNOR; PMID 21798082]
- SNX9 (Sorting nexin-9) activates WASL [IntAct, Wang; PMID 18388313]
- SRC (Proto-oncogene tyrosine-protein kinase Src) activates WASL [SIGNOR; PMID 15791211]
- Signalling regulators without a cited paper, each acts on WASL: DYRK1A [iPTMnet]
- Signalling regulators without a cited paper, each activates WASL: PIKFYVE, PIP4K2B, PIP5K1A, PIP5K1B, PIP5K1C, RAC1, SH3GL2 [Wang]
- AR (Androgen receptor) regulates transcription of WASL [HTRIdb; PMID 20610535]
- FOXP3 (Forkhead box protein P3) regulates transcription of WASL [HTRIdb; PMID 20554955]
- Phosphorylation at Tyr175 by ABL1 [HPRD, KEA, PhosphoSite, SIGNOR; PMID 16199863]
- Phosphorylation at Ser242 by TNK2 [dbPTM; PMID 16257963]
- Dephosphorylation at Tyr256 by PTPN2 [DEPOD, SIGNOR; PMID 16293614]
- Phosphorylation at Tyr256 by ABL1 [HPRD, KEA, PhosphoSite, REACH, SIGNOR, phosphoELM; PMID 16199863, 17389395, 18452278, 18707149, 19415658, 19664994, 19901323, 20068231, 20146487]; TNK2 [NCI-PID, REACH, RLIMS-P, Reactome, Sparser, dbPTM; PMID 14676198, 21857884, 31916311, 16257963, 17389395, 18083107, 19534553]; PTK2 [NCI-PID, REACH, RLIMS-P, Reactome, Sparser, dbPTM; PMID 14676198, 21857884, 31916311, 16257963, 17389395, 18083107, 19534553]; PTPN2 [SIGNOR; PMID 16293614]
- Phosphorylation at Ser484 by PAK4 [PhosphoSite, REACH; PMID 29100370]
- Phosphorylation at Ser485 by PAK4 [PhosphoSite, REACH; PMID 29100370]
- Binding partners, no direction known: ARHGAP12 [HINT, HuRI; PMID 33961781]; BAIAP2 [HINT, Lit-BM-17; PMID 26496610, 21988832]; CIB1 [IntAct, Lit-BM-17, SPIKE; PMID 16582881]; DNMBP [DIP, HINT, HPRD; PMID 24332715, 14506234]; DVL1 [Cui2007, Wang]; DVL2 [Cui2007, Wang]; EGFR [HINT, Lit-BM-17; PMID 24658140, 25402006]; GTF2F1 [Cui2007, Wang]; ITSN1 [DOMINO, HINT, HPRD, IntAct, SPIKE, Wang; PMID 11584276, 18539136]; MAP3K4 [Cui2007, Wang]; NCK2 [HINT, IntAct, Wang; PMID 26871637, 33961781, 25416956]; PACSIN1 [HINT, HPRD, SPIKE; PMID 11082044, 12426380, 16713569]; PACSIN2 [HINT, HPRD, HuRI; PMID 11082044, 12426380]; PACSIN3 [HINT, HPRD, HuRI; PMID 11082044]; PFN1 [BioGRID, HINT, HPRD; PMID 10867004, 35271311, 9822597]; PRPF40A [HPRD, SPIKE; PMID 14697212, 16713569]; RHOJ [HuRI, IntAct; PMID 25416956, 32296183]; RHOQ [HPRD, Lit-BM-17; PMID 12456725]; RNF8 [HuRI, IntAct; PMID 21516116, 25416956, 31515488, 32296183]; SDCBP [HuRI, IntAct; PMID 25416956, 32296183]; SH3GL3 [CancerCellMap, Cui2007, HPRD, NetPath, SPIKE, Wang; PMID 12477732]; SNX6 [Cui2007, Wang]; STAT3 [Cui2007, Wang]; TRIP10 [HINT, HuRI; PMID 16418535, 20940394]; VASP [HPRD, Wang; PMID 16055720]; WASL [HINT, NetPath; PMID 10781580, 24332715, 12477732]; WIPF2 [HINT, HPRD, HuRI, IntAct; PMID 33961781, 35271311, 16055720, 23414517, 32296183]; WIPF3 [HINT, IntAct; PMID 33961781, 35271311, 23414517]

Intercellular roles and location: extracellular, intracellular
NetPath pathways: Epidermal growth factor receptor (EGFR)
SignaLink pathways: Receptor tyrosine kinase